Reaction: validoxylamine A 7'-phosphate + NDP = validamine 7-phosphate + NDP-1-epi-valienol
Not balanced or not checked.
Compounds:
- validoxylamine A 7'-phosphate (MNXM162438; chebi:111504), C14H25NO11P, charge -1, SMILES O=P([O-])([O-])OC[C@H]1C[C@H]([NH2+][C@H]2C=C(CO)[C@@H](O)[C@H](O)[C@H]2O)[C@H](O)[C@@H](O)[C@@H]1O
- NDP (MNXM735702; keggC:C00454), C5H11O10P2*, charge 0, SMILES [*][C@@H]1O[C@H](COP(=O)(O)OP(=O)(O)O)[C@@H](O)[C@H]1O
- validamine 7-phosphate (MNXM162593; chebi:111503), C7H15NO7P, charge -1, SMILES [NH3+][C@H]1C[C@H](COP(=O)([O-])[O-])[C@@H](O)[C@H](O)[C@H]1O
- NDP-1-epi-valienol (MNXM163865; keggC:C21210), C12H21O14P2*, charge 0, SMILES [*][C@@H]1O[C@H](COP(=O)(O)OP(=O)(O)O[C@@H]2C=C(CO)[C@@H](O)[C@H](O)[C@H]2O)[C@@H](O)[C@H]1O

The same reaction in each source database:
- KEGG: Validamine 7-phosphate + NDP-1-epi-valienol <=> Validoxylamine A 7'-phosphate + NDP

Names: validamine 7-phosphate valienyltransferase
EC numbers: 2.5.1.135 (validamine 7-phosphate valienyltransferase)
Source identifiers: KEGG R11239
MetaNetX MNXR114537
